Pathway figure: Signaling pathways of TLRs include MYD-88 independent and MYD-88 dependent pathways
Paper: Anti-tumor Activity of Toll-Like Receptor 7 Agonists. Huju Chi, et al. Front Pharmacol. 2017;8:304. PMC5450331, Figure 1
Text mining of the figure suggests these Homo sapiens genes: TLR3, MYD88, TLR7, FADD, IRAK4, RAC1, IRAK1, IRAK2, TRAF3, TRAF6, IRF7, IRF3, TLR4, TLR9, TLR2, TLR5, TLR6

Caption: The signaling pathways of TLRs include MYD-88 independent and MYD-88 dependent pathways. Activation of TLR3 and TLR4 rely on MYD88 independent pathway which can activate IRF3 and IRF7, together leading to the induction of Type 1 IFNs. MYD-88 dependent pathway ultimately activates NF-κB and IRF7, inducing secretion of IFNs and some pro-inflammatory cytokines. Stimulation of TLR also activates the apoptosis pathway and PI3K/AKT pathway. TRIF, Toll-like receptor adapter molecule; TRAF6, TNF receptor-associated factor 6; IRAK, Interleukin-1 receptor-associated kinase; NF-κB, Nuclear factor κB; IFN, Interferon.
